Alpha-1-antiproteinase (gene SERPINA1, UniProt P34955, BMDBP00438)

Organism: Bos taurus
Type: enzyme
General function: Involved in serine-type endopeptidase inhibitor activity
Specific function: Inhibitor of serine proteases. Its primary target is elastase, but it also has a moderate affinity for plasmin and thrombin. Inhibits trypsin, chymotrypsin and plasminogen activator (By similarity).

Associated metabolites:
Hydroxide